Reaction: (R)-2-hydroxyglutarate + acetoacetate = (S)-3-hydroxybutanoate + 2-oxoglutarate
Mass and charge balanced.

The same reaction in each source database:
- KEGG: (S)-3-Hydroxybutanoate + 2-Oxoglutarate <=> Acetoacetate + (R)-2-Hydroxyglutarate
- MetaCyc: (S)-3-hydroxybutanoate + 2-oxoglutarate = (R)-2-hydroxyglutarate + acetoacetate
- Rhea: (S)-3-hydroxybutanoate + 2-oxoglutarate = (R)-2-hydroxyglutarate + acetoacetate
- SABIO-RK: 2-Oxoglutarate + (S)-3-Hydroxybutanoate = Acetoacetate + (R)-2-Hydroxyglutarate
- ModelSEED: 2-Oxoglutarate + (S)-3-Hydroxybutanoate = Acetoacetate + (R)-2-Hydroxyglutarate

Names: (S)-3-hydroxybutanoate:2-oxoglutarate oxidoreductase; (S)-3-Hydroxybutanoate:2-oxoglutarate oxidoreductase; R03225; hydroxyacid-oxoacid transhydrogenase; transhydrogenase, hydroxy acid-oxo acid
EC numbers: 1.1.99.24 (hydroxyacid-oxoacid transhydrogenase)
Source identifiers: KEGG R03225, MetaCyc HYDROXYACID-OXOACID-TRANSHYDROGENASE-RXN, Rhea 23048, SABIO-RK 3051, ModelSEED rxn02306
MetaNetX MNXR108031
